ARHGAP8
Organism: Homo sapiens
Identifier: Q8IZM6

Regulation collected from pathway and interaction resources:
- Binding partners, no direction known: SH3GL1 [DOMINO, IntAct; PMID 15944398]

Intercellular roles and location: intracellular